ACER2
Organism: Homo sapiens
Identifier: Q5QJU3
Protein name: Alkaline ceramidase 2

Regulation collected from pathway and interaction resources:
hsa-miR-196a-5p targets the mRNA of ACER2 [miRTarBase; PMID 36513872]

Intercellular roles and location: intracellular, receptor, transmembrane